Caption: Schematic representation of the glutamate–glutamine cycle between neurons and astroglia and the ammonia detoxification pathway (adapted from Sibson et al., ). Released neurotransmitter glutamate (Glu) is transported from the synaptic cleft to surrounding astroglial end processes. Once in the astroglia, glutamate is converted to glutamine (Gln) by glutamine synthetase. Glutamine is released by the astroglia, transported into the neurons, and converted to glutamate by glutaminase, which completes the cycle. The net rate of glutamine synthesis reflects both glutamate–glutamine neurotransmitter cycling (Vcyc) and anaplerosis (Vana). NH3, ammonia; VNH3, ammonia fixation; Vgln, glutamine synthesis; Glc, glucose; α-KG, α-ketoglutarate.
Paper: Modeling the glutamate–glutamine neurotransmitter cycle. Jun Shen. Front Neuroenergetics. 2013;5:1. PMC3556573, F1
Pathway figure: Schematic representation of the glutamate–glutamine cycle between neurons and astroglia and the ammonia detoxification pathway (adapted from Sibson et al., )
